SoxR regulon
Pseudomonas putida KT2440, RegPrecise 3

Biological process: Superoxide stress response
Effector: Paraquat
Regulator family: MerR
Regulator locus tag: PP2060
Regulog: SoxR - Pseudomonadaceae
Regulator type: Transcription factor
Regulation mode: activator (repressor)
Size: 7 genes in 5 operons
Method: comparative genomics reconstruction; positions are relative to the first gene's start codon

Regulated operons:
Operon soxR
  Site: AGCTCAACTTAACTTTAGGT at -29 (score 6)
  soxR (PP2060): Redox-sensitive transcriptional activator, MerR family
Operon PF09933-PF00106
  Site: ACCTCGAGTTAAGTCAAGGT at -26 (score 6.3)
  PF09933 (PP2506): Membrane protein
  PF00106 (PP2507): oxidoreductase, short-chain dehydrogenase/reductase family
Operon mexH-mexI
  Site: ACCTCAAGTAAAGTTGAGCT at -76 (score 6.2)
  mexH (PP2064): RND transporter, membrane fusion protein
  mexI (PP2065): RND transporter, membrane fusion protein
Operon PF01042
  Site: ACCTCGAGTTAACTTAAGGT at -60 (score 6.6)
  PF01042 (PP3522): Endoribonuclease L-PSP
Operon PF03992
  Site: ACCTTGACTTTACTTGAGGT at -71 (score 6.1)
  PF03992 (PP2235): Monooxygenase
